UMP biosynthesis via salvage pathway in Shewanella woodyi (strain ATCC 51908 / MS32)

Class: Pyrimidine metabolism

Sub-pathway: UMP from uracil
Step 1 of 1: Uracil phosphoribosyltransferase, gene upp (Swoo_2743), UniProt B1KIG8, EC 2.4.2.9
  UMP + diphosphate = 5-phospho-alpha-D-ribose 1-diphosphate + uracil [RHEA:13017]
  Cofactors: Mg(2+)
  Regulation: Allosterically activated by GTP.
  Evidence for the pathway: by sequence model
